Organism: Homo sapiens
Source: TCDB, family

Members (2):
- NPPA, NPPC

Category: C-type Natriuretic Peptide (CNP)